Apba1 (MGI:MGI:1860297)
Organism: Mus musculus
Type: Gene Ontology causal activity model

Annotated activities:
- Apba1 acts causally upstream of or within in utero embryonic development [PMID 17167098]
- Apba1 acts causally upstream of or within gamma-aminobutyric acid secretion (occurs in pyramidal neuron) [PMID 17167098]
- Apba1 acts causally upstream of or within regulation of gene expression (occurs in neuron; input Apbb3) [PMID 17167098]
- Apba1 acts causally upstream of or within regulation of gene expression (occurs in neuron; input Stxbp1) [PMID 17167098]
- Apba1 acts causally upstream of or within glutamate secretion (occurs in pyramidal neuron) [PMID 17167098]
- Apba1 acts causally upstream of or within regulation of gene expression (occurs in neuron; input Apbb2) [PMID 17167098]
- Apba1 acts causally upstream of or within regulation of gene expression (occurs in neuron; input Apbb1) [PMID 17167098]
- Apba1 acts causally upstream of or within regulation of gene expression (occurs in neuron; input Gria1) [PMID 17167098]
- Apba1 acts causally upstream of or within chemical synaptic transmission (occurs in central nervous system) [PMID 17167098]
- Apba1 acts causally upstream of or within intracellular protein transport [PMID 9822620]
- Apba1 acts causally upstream of or within locomotory behavior [PMID 17167098]
- Apba1 acts causally upstream of or within multicellular organism growth [PMID 17167098]
- Apba1 has protein binding; input Lin7c [PMID 16186258]
- Apba1 has protein binding; input Cask [PMID 18054859]
Other statements:
- Apba1 (located in membrane) [PMID 18054859]